L-arginine degradation VIII (arginine oxidase pathway)

Organisms with evidence: Pseudomonas putida, Pseudomonas aeruginosa, Arthrobacter sp. KUJ8602, Kluyveromyces lactis
Source: MetaCyc
The source copy stores no step order; order and directions below are inferred from shared metabolites.

Reaction steps:
1. L-arginine + H2O + oxygen => 5-guanidino-2-oxopentanoate + ammonium + hydrogen peroxide (EC 1.4.3.25; ARG-OXIDATION-RXN)
   enzyme: L-arginine oxidase, gene not recorded (protein L-arginine oxidase monomer); cofactors: FAD; inhibited by Cu2+, Fe2+, semicarbazide, phenylhydrazine, hydrazine, Zn2+
   enzyme: arginine oxidase [Pseudomonas putida], encoded by CSV86_29237 (L1LS50); cofactors: FAD
   enzyme: L-arginine oxidase, encoded by arod
2. 5-guanidino-2-oxopentanoate + H+ => 4-guanidinobutyraldehyde + CO2 (EC 4.1.1.75; 4.1.1.75-RXN)
   enzyme: 2-ketoarginine decarboxylase, gene not recorded
   enzyme: 2-oxoarginine decarboxylase, gene not recorded; cofactors: Mn2+, thiamine diphosphate; inhibited by δ-guanidinovalerate (competitive), ε-guanidinocaproate (competitive)
   enzyme: 2-oxoarginine decarboxylase [Pseudomonas aeruginosa], encoded by aruI
3. 4-guanidinobutyraldehyde + NAD+ + H2O => 4-guanidinobutanoate + NADH + 2 H+ (EC 1.2.1.54; 1.2.1.54-RXN)
   enzyme: 4-guanidinobutyraldehyde dehydrogenase [Pseudomonas putida], encoded by PP5278 (Q88CA3)
   enzyme: 4-guanidinobutyraldehyde dehydrogenase [Pseudomonas aeruginosa], encoded by kauB (Q9HTP2)
   enzyme: guanidinobutyraldehyde dehydrogenase, gene not recorded (protein aminobutyraldehyde dehydrogenase subunit)
4. 4-guanidinobutanoate + H2O => 4-aminobutanoate + urea (EC 3.5.3.7; GUANIDINOBUTYRASE-RXN)
   enzyme: guanidinobutyrase [Arthrobacter sp. KUJ8602], encoded by gbh (Q8KZT5); cofactors: Zn2+; inhibited by thioglycolate, 5-aminopentanoate (competitive)
   enzyme: guanidinobutyrase [Pseudomonas putida], encoded by gbuA (Q88EE2); cofactors: Mn2+
   enzyme: guanidinobutyrate amidinohydrolase, gene not recorded
   enzyme: guanidinobutyrase [Kluyveromyces lactis], encoded by KlGBU1 (KLLA0F27995g)
   enzyme: guanidinobutyrase [Pseudomonas aeruginosa], encoded by gbuA (PA1421); cofactors: Mn2+
   enzyme: guanidinobutyrase, gene not recorded (protein guanidinobutyrase subunit); cofactors: Zn2+; inhibited by thioglycolate

Genes (8): CSV86_29237, arod, aruI, PP5278, kauB, gbh, gbuA, KlGBU1

Identifier: ARGDEG-IV-PWY
Pathway class: L-arginine Degradation
Expected taxonomic range: Pseudomonadota
Key reactions: L-arginine oxidase
